Decreased, ALDH1A (RALDH) enzyme activity leads to Decreased, all-trans retinoic acid (atRA) concentration
Key event relationship 2401, AOP-Wiki
Upstream event: Decreased, ALDH1A (RALDH) enzyme activity
Downstream event: Decreased, all-trans retinoic acid (atRA) concentration

Taxa (evidence): human (high), mouse (high), rat (high)
Life stages: All life stages
Sex: Male (high), Female (high)

Part of:
- Decreased ALDH1A (RALDH) activity leading to decreased fertility via disrupted meiotic initiation of fetal oogonia (AOP 398)
- Inhibition of RALDH2 causes reduced all-trans retinoic acid levels, leading to transposition of the great arteries (AOP 436)

Description:
All-trans retinoic acid (atRA) is the active metabolite of vitamin A in developing mammals and its physiological levels is tightly regulated by enzymatic pathways. This KER is particularly relevant for mammalian embryogenesis/fetal development stages.
atRA is synthesized from dietary vitamin A (retinol) by a two-step oxidation pathway (Chatzi et al, 2013; Kedishvili, 2016): 1) retinol dehydrogenase (RDH10) metabolizes retinol to retinaldehyde (reversible step), 2) retinaldehyde dehydrogenase ALDH1A (ALDH1A1, ALDH1A2, ALDH1A3) metabolizes retinaldehyde to RA (irreversible step). All three isoenzymes can carry out the second (irreversible step) to produce atRA, but ALDH1A2 is the most active form during development (Kedishvili, 2016). Thus, inhibition of ALDH1A2 during development will decrease atRA concentrations.

Evidence collection:
This KER is considered canonical knowledge and supporting literature was sourced from e.g. key review articles from open literature. I.e. evidence was not sourced by systematic literature search strategies.

Weight of evidence:
Evidence showing that retinaldehyde dehydrogenases is responsible for the irreversible oxidation of retinal to retinoic acid was provided by several studies in the 1960s, using calf and rat livers (Dmitrovskii, 1961; Dunagin Jr et al, 1964; Elder & Topper, 1962; Futterman, 1962; Lakshmanan et al, 1964; Mahadevan et al, 1962), as reviewed by (Kedishvili, 2016). The identification of the three isoenzymes ALDH1A1 (RALDH1), ALDH1A2 (RALDH2), ALDH1A3 (RALDH3) followed during 1980-1990 (Kedishvili, 2016). It is now considered canonical knowledge that the three retinaldehyde dehydrogenases are responsible for the in vivo biosynthesis of retinoic acid from retinal (Marchitti et al, 2008; Napoli, 2012).

Biological plausibility:
Embryogenesis/fetal development in mammals
Of the three isoenzymes, ALDH1A2 is the most active form during early development in mammals. This is evidenced in mice ablated for Aldh1a2 (Raldh2-/-), which are incapable of producing atRA and present with severe developmental defects (Niederreither et al, 1999). Conversely, mice lacking Aldh1a1 or Aldh1a3 survive fetal development, with phenotypes presenting postnatally (Dupé et al, 2003; Fan et al, 2003; Molotkov & Duester, 2003). Thus, the biological plausibility that inhibition of ALDH1A2 will lead to decreased atRA in cells and tissues during development is strong.

Empirical evidence:
The empirical evidence for linkage is strong and widely accepted. The enzymatic activity of ALDH1A2 and capacity to oxidize retinal has been proven in vitro (see KE 1880). In vivo, the strongest evidence comes from the Aldh1a2-deficient mice that fail to synthesize retinoic acid during embryogenesis (Niederreither et al, 1999). Additionally, ovary culture with the potent ALDH1A2 inhibitor WIN18,446 results in failure to upregulate the atRA-regulated gene Stra8 in oocytes, resulting in germ cell loss (Rosario et al, 2020). Additional evidence for this relationship using WIN18,466 also comes from in vivo studies looking at spermatogenesis; inhibition of ALDH1A2 via WIN18,466 results in loss of atRA expression and halted spermatogenesis in diverse species such as mice, rabbits and zebrafish (Amory et al, 2011; Paik et al, 2014; Pradhan & Olsson, 2015).

Uncertainties and inconsistencies:
There are redundant pathways for atRA synthesis (e.g. ALDH isoforms) which may buffer a decrease in atRA concentrations caused by reduced ALDH1A activity, complicating the prediction of changes to atRA concentration. There is also tissue-specific expression of various components of the atRA synthesis pathways, which introduces additional variability in atRA concentration outcomes depending on biological context.

Quantitative understanding:
The distribution of retinoic acid in cells and tissues are highly variable, as has been shown across species including chicken (Maden et al, 1998), frogs (Chen et al, 1994), mice (Kane et al, 2005; Obrochta et al, 2014) and rats (Bhat, 1997), as well as serum/plasma from humans (Kane et al, 2008; Miyagi et al, 2001; Napoli et al, 1985).
The exact relationship between ALDH1A2 inhibition and resulting atRA concentrations in mammalian ovaries is unclear. The ALDH1A2 inhibitor WIN18,446 inhibits enzyme activity in vitro with an IC(50) of 0.3 μM (Amory et al, 2011), and a dose of only 0.01 µM is sufficient to significantly reduce expression of Stra8 in cultured mouse fetal ovaries and with actual loss of oocytes from 2 µM (Rosario et al, 2020).

Time scale:
Since atRA must be enzymatically synthesized by ALDH1A enzymes (in this case ALDH1A2), the temporal and linear relationship between the two KEs are essential.

Feedback loops:
Retinoic acid status is regulated by complex feedback loops. For instance, atRA induces expression of retinoid enzymes to promote synthesis of retinyl esters, but simultaneously atRA induces expression of its own catabolizing CYP26 enzymes (Kedishvili, 2013; Kedishvili, 2016; Teletin et al, 2017).

References:
Amory JK, Muller CH, Shimshoni JA, Isoherranen N, Paik J, Moreb JS, Amory Sr DW, Evanoff R, Goldstein AS, Griswold MD (2011) Suppression of spermatogenesis by bisdichloroacetyldiamines is mediated by inhibition of testicular retinoic acid biosynthesis. J Androl 32: 111-119
Bhat PV (1997) Tissue concentrations of retinol, retinyl esters, and retinoic acid in vitamin A deficient rats administered a single dose of radioactive retinol. Can J Physiol Pharmacol 75: 74-77
Chatzi C, Cunningham TJ, Duester G (2013) Investigation of retinoic acid function during embryonic brain development using retinaldehyde-rescued Rdh10 knockout mice. Dev Dyn 242: 1056-1065
Chen Y, Huang L, Solursh M (1994) A concentration gradient of retinoids in the early Xenopus laevis embryo. Dev Biol 161: 70-76
Dmitrovskii AA (1961) Oxidation of vitamin A aldehyde to vitamin A acid catalyzed by aldehyde oxidase. Biokhimiya 26: 126
Dunagin Jr PE, Zachman RD, Olson JA (1964) Identification of free and conjugated retinoic acid as a product of retinal (vitamin A aldehyde) metabolism in the rat in vivo. Biochim Biophys Acta 90: 432-434
Dupé V, Matt N, Garnier JM, Chambon P, Mark M, Ghyselinck NB (2003) A newborn lethal defect due to inactivation of retinaldehyde dehydrogenase type 3 is prevented by maternal retinoic acid treatment. Proc Natl Acad Sci U S A 100: 14036-14041
Elder TD, Topper YJ (1962) The oxidation of retinene (vitamin A1 aldehyde) to vitamin A acid by mammalian steroid-sensitive aldehyde dehydrogenase. Biochim Biophys Acta 64: 430
Fan X, Molotkov A, Manabe SI, Donmoyer CM, Deltour L, Foglio MH, Cuenca AE, Blaner WS, Lipton SA, Duester G (2003) Targeted disruption of Aldh1a1 (Raldh1) provides evidence for a complex mechanism of retinoic acid synthesis in the developing retina. Mol Cell Biol 23: 4637-4648
Futterman S (1962) Enzymatic oxidation of vitamin A aldehyde to vitamin A acid. J Biol Chem 237: 677-680
Kane MA, Chen N, Sparks S, Napoli JL (2005) Quantification of endogenous retinoic acid in limited biological samples by LC/MS/MS. Biochem J 388: 363-369
Kane MA, Folias AE, Napoli JL (2008) HPLC/UV quantitation of retinal, retinol, and retinyl esters in serum and tissues. Anal Biochem 378: 71-79
Kedishvili NY (2013) Enzymology of retinoic acid biosynthesis and degradation. J Lipid Res 54: 1744-1760
Kedishvili NY (2016) Retinoic Acid Synthesis and Degradation. Subcell Biochem 81: 127-161
Lakshmanan MR, Vaidyanathan CS, Cama HR (1964) Oxidation of vitamin A1 aldehyde and vitamin A2 aldehyde to the corresponding acids by aldehyde oxidase from different species. Biochem J 90: 569-573
Maden M, Sonneveld E, van der Saag PT, Gale E (1998) The distribution of endogenous retinoic acid in the chick embryo: implications for developmental mechanisms. Development 125: 4133-4144
Mahadevan S, Murthy SK, Ganguly J (1962) Enzymic oxidation of vitamin A aldehyde to vitamin A acid by rat liver. Biochem J 85: 326-331
Marchitti SA, Brocker C, Stagos D, Vasiliou V (2008) Non-P450 aldehyde oxidizing enzymes: the aldehyde dehydrogenase superfamily. Expert Opin Drug Metab Toxicol 4: 697-720
Miyagi M, Yokoyama H, Shiraishi H, Matsumoto M, Ishii H (2001) Simultaneous quantification of retinol, retinal, and retinoic acid isomers by high-performance liquid chromatography with a simple gradiation. J Chromatogr B Biomed Sci Appl 757: 365-368
Molotkov A, Duester G (2003) Genetic evidence that retinaldehyde dehydrogenase Raldh1 (Aldh1a1) functions downstream of alcohol dehydrogenase Adh1 in metabolism of retinol to retinoic acid. J Biol Chem 278: 36085-36090
Napoli JL (2012) Physiological insights into all-trans-retinoic acid biosynthesis. Biochim Biophys Acta 1821: 152-167
Napoli JL, Pramanik BC, Williams JB, Dawson MI, Hobbs PD (1985) Quantification of retinoic acid by gas-liquid chromatography-mass spectrometry: total versus all-trans-retinoic acid in human plasma. J Lipid Res 26: 387-392
Niederreither K, Subbarayan V, Dollé P, Chambon P (1999) Embryonic retinoic acid synthesis is essential for early mouse post-implantation development. Nat Genet 21: 444-448
Obrochta KM, Kane MA, Napoli JL (2014) Effects of diet and strain on mouse serum and tissue retinoid concentrations. PLoS One 9: e99435
Paik J, Haenisch M, Muller CH, Goldstein AS, Arnold S, Isoherranen N, Brabb T, Treuting PM, Amory JK (2014) Inhibition of retinoic acid biosynthesis by the bisdichloroacetyldiamine WIN 18,446 markedly suppresses spermatogenesis and alters retinoid metabolism in mice. J Biol Chem 289: 15104-15117
Pradhan A, Olsson PE (2015) Inhibition of retinoic acid synthesis disrupts spermatogenesis and fecundity in zebrafish. Gen Comp Endocrinol 217-218: 81-91
Rosario R, Stewart HL, Walshe E, Anderson RA (2020) Reduced retinoic acid synthesis accelerates prophase I and follicle activation. Reproduction 160: 331-341
Teletin M, Vernet N, Ghyselinck NB, Mark M (2017) Roles of Retinoic Acid in Germ Cell Differentiation. Curr Top Dev Biol 125: 191-225